alpha-Hep-(1->3)-alpha-Hep-(1->5)-tetra-acylated lipid A (H. pylori) (cpd46745) in ModelSEED biochemistry

formula C104H193N3O38P, charge -1, mass 2124.64; SMILES CCCCCCCCCCCCCCCCCC(=O)O[C@H](CCCCCCCCCCCCC)CC(=O)N[C@H]1[C@H](OC[C@H]2O[C@H](OP(=O)([O-])OCC[NH3+])[C@H](NC(=O)C[C@H](O)CCCCCCCCCCCCCCC)[C@@H](OC(=O)C[C@H](O)CCCCCCCCCCCCC)[C@@H]2O)O[C@H](CO[C@]2(C(=O)[O-])C[C@@H](O)[C@@H](O[C@H]3O[C@H]([C@@H](O)CO)[C@@H](O)[C@H](O[C@H]4O[C@H]([C@H](O)CO)[C@@H](O)[C@H](O)[C@@H]4O)[C@@H]3O)[C@@H]([C@H](O)CO)O2)[C@@H](O)[C@@H]1O; InChIKey JGQJHCYYFXBSTI-OKLNQXHXSA-M

MetaCyc CPD2DNV-15

Formed in:
- ADP-L-glycero-D-manno-heptose + alpha-Hep-(1->5)-tetra-acylated lipid A (H. pylori) <=> ADP + H+ + alpha-Hep-(1->3)-alpha-Hep-(1->5)-tetra-acylated lipid A (H. pylori) (rxn57193)
Consumed in:
- ADP-D-glycero-D-manno-heptose + alpha-Hep-(1->3)-alpha-Hep-(1->5)-tetra-acylated lipid A (H. pylori) <=> ADP + H+ + alpha-D,D-Hep-(1->2)-alpha-L,D-Hep-(1->3)-alpha-L,D-Hep-(1->5)-tetra-acylated lipid A (H. pylori) (rxn59096)